MNXR122691: RXN-9190.c

Reaction: diphosphate + CO2 + 2-demethylmenaquinol-7 = H(+) + 1,4-dihydroxy-2-naphthoate + all-trans-heptaprenyl diphosphate
Mass and charge balanced.
EC numbers: 2.5.1.74 (1,4-dihydroxy-2-naphthoate polyprenyltransferase)

The same reaction in each source database:
- MetaCyc RXN-9190: H+ + all-trans-heptaprenyl diphosphate + 1,4-dihydroxy-2-naphthoate => demethylmenaquinol-7 + diphosphate + CO2
- Rhea 33211: all-trans-heptaprenyl diphosphate + 1,4-dihydroxy-2-naphthoate + H(+) = 2-demethylmenaquinol-7 + CO2 + diphosphate
- ModelSEED rxn21343 (RXN-9190.c): 1-4-Dihydroxy-2-naphthoate + all-trans-Heptaprenyl diphosphate = CO2 + PPi + DMKH2-7
